Pathway figure: Mechanisms of Tregs in immune checkpoint blockade therapy
Paper: Regulatory T cells in immune checkpoint blockade antitumor therapy. An Zhang, et al. Mol Cancer. 2024;23(NA). PMC11545879, F4
Possible Homo sapiens genes, matched automatically to the figure's text: CD28, CD80, CD86, APC, CD226, TIGIT, GRB2, GIT2, SMAD2, SMAD3, PAK2, BATF, ZAP70, TRAF6, FOXP3

Caption: The mechanisms of Tregs in immune checkpoint blockade therapy. Anti-CTLA-4 enhances the recovery of T-cell receptor (TCR) signaling by blocking CTLA-4 on T cells, thereby boosting the activity of Teffs. It also reduces the competition for CD80/CD86 by Tregs, indirectly decreasing the expression of FoxP3 and the immunosuppressive function of Tregs; Anti-PD-1 disrupts the interaction between PD-1 on T cells and its ligand PD-L1 on tumor cells, restoring TCR/CD28 signaling and enhancing the function of effector T cells (Teff). This enhancement also involves affecting downstream pathways such as PI3K/RAS, thereby improving cell survival; Anti-TIGIT blocks TIGIT, thereby enhancing the cytotoxicity of natural killer (NK) cells and T cells, and increasing cytokine secretion. It also restores the competitiveness of CD226, DNAM-1. This is achieved by inhibiting molecules that interact with TIGIT, such as SH2 domain-containing proteins (SHIP1), and intracellular T-cell signaling pathways like EPK and PI3K
